Reaction: NADP(+) (MNXM5) + (R)-3-Hydroxybutanoyl-[acyl-carrier protein] (MNXM728727) = acetoacetyl-[acp] (MNXM727386) + NADPH (MNXM738702)
Not balanced or not checked.
Compounds:
- NADP(+) (MNXM5; chebi:58349), C21H25N7O17P3, charge -3, SMILES NC(=O)C1=CC=C[N+]([C@@H]2O[C@H](COP(=O)([O-])OP(=O)([O-])OC[C@H]3O[C@@H](N4C=NC5=C4N=CN=C5N)[C@H](OP(=O)([O-])[O-])[C@@H]3O)[C@@H](O)[C@H]2O)=C1
- (R)-3-Hydroxybutanoyl-[acyl-carrier protein] (MNXM728727; biggM:3hbutACP)
- acetoacetyl-[acp] (MNXM727386; chebi:2393), C4H5O2S*, charge 0, SMILES [*]SC(=O)CC(C)=O
- NADPH (MNXM738702; chebi:57783), C21H26N7O17P3, charge -4, SMILES NC(=O)C1=CN([C@@H]2O[C@H](COP(=O)([O-])OP(=O)([O-])OC[C@H]3O[C@@H](N4C=NC5=C4N=CN=C5N)[C@H](OP(=O)([O-])[O-])[C@@H]3O)[C@@H](O)[C@H]2O)C=CC1

The same reaction in each source database:
- BiGG: (R)-3-Hydroxybutanoyl-[acyl-carrier protein] + Nicotinamide adenine dinucleotide phosphate = Acetoacetyl-ACP + H+ + Nicotinamide adenine dinucleotide phosphate - reduced
- BiGG: Acetoacetyl-ACP + H+ + Nicotinamide adenine dinucleotide phosphate - reduced = Nicotinamide adenine dinucleotide phosphate + (R)-3-Hydroxybutanoyl-[acyl-carrier protein]
- BiGG: Nicotinamide adenine dinucleotide phosphate + (R)-3-Hydroxybutanoyl-[acyl-carrier protein] = H+ + Nicotinamide adenine dinucleotide phosphate - reduced + Acetoacetyl-ACP

Names: 3-oxoacyl-[acyl-carrier-protein] reductase (n-C4:0); 3-oxoacyl-[acyl-carrier-protein] reductase (C4:0 forming)(mitochondrial); 3-oxoacyl-[acyl-carrier-protein] reductase; fatty-acid synthase system; fatty-acyl-CoA synthase system
EC numbers: 1.1.1.100 (3-oxoacyl-[acyl-carrier-protein] reductase); 2.3.1.-; 2.3.1.85 (fatty-acid synthase system); 2.3.1.86 (fatty-acyl-CoA synthase system)
Source identifiers: BiGG 3OAR40_1, BiGG 3OAR40_2, BiGG 3OAR40_m
MetaNetX MNXR152671
